Pathway figure: Model of the CDK9 Catalytic Cycle(A) Model of the CDK9 conformational states adopted during the catalytic cycle
Paper: The CDK9 Tail Determines the Reaction Pathway of Positive Transcription Elongation Factor b. Sonja Baumli, et al. Structure. 2012 Oct 10;20(10):1788-1795. PMC3469819, F5

Caption: Model of the CDK9 Catalytic Cycle(A) Model of the CDK9 conformational states adopted during the catalytic cycle. The cyclin subunit is omitted from the scheme for clarity. (I) Apo CDK9 has a flexible C-terminal tail. ATP is the first substrate bound to CDK9. (II) Upon ATP binding, the CDK9 C-terminal tail adopts an ordered structure, partially covering the ATP binding site. (III) The Pol II CTD binds to the CDK9/ATP complex to form a ternary complex that is competent for phosphotransfer. (IV) After phosphorylation, the CTD substrate is released. (V) ADP is released and the kinase returns to its apo state with a flexible C-terminal tail.(B) Reaction scheme. k1 and k-1 refer to the rate constants for ternary complex formation, and k2 is the rate constant governed by phosphotransfer and product release.
